Relations of Homo sapiens LRRK2 in HumanCyc, through Pathway Commons
Pathway Commons derived these pairs by rule from the database's reactions. Any PMIDs belong to those reactions, and may not test the pair.

LRRK2 catalyses a step that follows the step catalysed by OGA [PMID 11788610].